Proteins that act on one lipid class (a kind of Fatty amides), from SwissLipids.


Proteins acting on it or on its members in Mus musculus (Mouse): Napepld (N-acyl-phosphatidylethanolamine-hydrolyzing phospholipase D)

Name of this entry: N-acylethanolamines.